DNA-directed RNA polymerases I, II, and III subunit RPABC3 (gene POLR2H, UniProt P52434, HMDBP11913, locus 3q28); also called RNA polymerases I, II, and III subunit ABC3, DNA-directed RNA polymerase II subunit H, DNA-directed RNA polymerases I, II, and III 17.1 kDa polypeptide, RPB17, RPB8 homolog, hRPB8

Organism: Homo sapiens
Specific function: DNA-dependent RNA polymerase catalyzes the transcription of DNA into RNA using the four ribonucleoside triphosphates as substrates. Common component of RNA polymerases I, II and III which synthesize ribosomal RNA precursors, mRNA precursors and many functional non-coding RNAs, and small RNAs, such as 5S rRNA and tRNAs, respectively.

Reactions:
reaction R00435 (experimental data)
reaction R00441 (experimental data)
reaction R00442 (experimental data)
reaction R00443 (experimental data)

Associated metabolites:
Adenosine triphosphate; Pyrophosphate; Guanosine triphosphate; Cytidine triphosphate; Uridine triphosphate

Pathways:
Cytosolic DNA-sensing pathway (map04623); Epstein-Barr virus infection (map05169); Huntington disease (map05016); Purine metabolism (map00230); Pyrimidine metabolism (map00240); RNA polymerase (map03020)

Gene Ontology:
Biological process: transcription elongation from RNA polymerase II promoter; transcription elongation from RNA polymerase III promoter; termination of RNA polymerase III transcription; transcription initiation from RNA polymerase I promoter; transcription elongation from RNA polymerase I promoter; termination of RNA polymerase I transcription; 7-methylguanosine mRNA capping; transcription-coupled nucleotide-excision repair; protein phosphorylation; mRNA splicing, via spliceosome; positive regulation of viral transcription; transcription initiation from RNA polymerase II promoter; viral reproduction
Cellular component: cytoplasm; nucleolus; DNA-directed RNA polymerase II, core complex
Molecular function: DNA-directed RNA polymerase activity; zinc ion binding